Rpl28: innate immunity interactions
Curated in InnateDB. Organism: Mus musculus.

Eed interacts with Rpl28 (physical association). coimmunoprecipitation, stem cell, embryo, PMID 24457600; affinity chromatography technology, PMID 24457600